2,4-diaminophenol
Rattus norvegicus, Comparative Toxicogenomics Database, MeSH C034362

Effects on cell and tissue processes:
- 2,4-diaminophenol results in increased tissue regeneration, in Kidney Tubules (PMID 28321044)
